OR2AT4 (olfactory receptor, family 2, subfamily AT, member 4)
Signalling relations curated in SPIKE. Organism: Homo sapiens.

- Member of: Olfactory receptors-F2 (family)